UV excision repair protein RAD23 homolog B (gene RAD23B, UniProt P54727, HMDBP12795); also called HR23B, hHR23B, XP-C repair-complementing complex 58 kDa protein, p58

Organism: Homo sapiens
EC: 1.14.11.-
Specific function: Multiubiquitin chain receptor involved in modulation of proteasomal degradation. Binds to polyubiquitin chains. Proposed to be capable to bind simultaneously to the 26S proteasome and to polyubiquitinated substrates and to deliver ubiquitinated proteins to the proteasome. May play a role in endoplasmic reticulum-associated degradation (ERAD) of misfolded glycoproteins by association with PNGase and delivering deglycosylated proteins to the proteasome.Involved in global genome nucleotide excision repair (GG-NER) by acting as component of the XPC complex. Cooperatively with CETN2 appears to stabilize XPC. May protect XPC from proteasomal degradation.The XPC complex is proposed to represent the first factor bound at the sites of DNA damage and together with other core recognition factors, XPA, RPA and the TFIIH complex, is part of the pre-incision (or initial recognition) complex. The XPC complex recognizes a wide spectrum of damaged DNA characterized by distortions of the DNA helix such as single-stranded loops, mismatched bubbles or single-stranded overhangs. The orientation of XPC complex binding appears to be crucial for inducing a productive NER. XPC complex is proposed to recognize and to interact with unpaired bases on the undamaged DNA strand which is followed by recruitment of the TFIIH complex and subsequent scanning for lesions in the opposite strand in a 5'-to-3' direction by the NER machinery. Cyclobutane pyrimidine dimers (CPDs) which are formed upon UV-induced DNA damage esacpe detection by the XPC complex due to a low degree of structural perurbation. Instead they are detected by the UV-DDB complex which in turn recruits and cooperates with the XPC complex in the respective DNA repair. In vitro, the XPC:RAD23B dimer is sufficient to initiate NER; it preferentially binds to cisplatin and UV-damaged double-stranded DNA and also binds to a variety of chemically and structurally diverse DNA adducts. XPC:RAD23B contacts DNA both 5' and 3' of a cisplatin lesion with a preference for the 5' side. XPC:RAD23B induces a bend in DNA upon binding. XPC:RAD23B stimulates the activity of DNA glycosylases TDG and SMUG1.
Domains: UBA (PF00627), ubiquitin (PF00240), XPC-binding (PF09280)

Pathways:
Nucleotide excision repair (map03420); Protein processing in endoplasmic reticulum (map04141)

Associated metabolites:
Cyclobutane

Gene Ontology:
Biological process: spermatogenesis; protein folding; nucleotide-excision repair; nucleotide-excision repair, DNA duplex unwinding; proteasomal ubiquitin-dependent protein catabolic process; embryonic organ development; protein deubiquitination; cellular response to interleukin-7; global genome nucleotide-excision repair; nucleotide-excision repair, DNA damage recognition; nucleotide-excision repair, preincision complex assembly; regulation of proteasomal ubiquitin-dependent protein catabolic process
Cellular component: cytosol; nucleus; nucleoplasm; proteasome complex; XPC complex
Molecular function: single-stranded DNA binding; RNA polymerase II core promoter proximal region sequence-specific DNA binding; damaged DNA binding; ubiquitin binding; polyubiquitin binding; proteasome binding

References:
PMID 14702039, PMID 15489334, PMID 18669648, PMID 19690332, PMID 18691976, PMID 17081983, PMID 19413330, PMID 15164053, PMID 17323924, PMID 20068231, PMID 15358861, PMID 23186163, PMID 21269460, PMID 24275569, PMID 21406692, PMID 8168482, PMID 15064313, PMID 9372924, PMID 9734359, PMID 10488153, PMID 10915768, PMID 11279143, PMID 12509299, PMID 12509233, PMID 12547395, PMID 16253613, PMID 15964821, PMID 16712842, PMID 19435460, PMID 19941824, PMID 20028083, PMID 20798892, PMID 30455355, PMID 12832454, PMID 14585839